A KEGG ortholog group

## Pathways
- Spinocerebellar ataxia (map05017)

## Diseases
- Spinocerebellar ataxia (SCA) (H00063)
- Optic atrophy (H01020)
- Spastic ataxia (H01351)

## Functional classification
- KEGG Orthology (KO) > Brite Hierarchies > Protein families: metabolism > Peptidases and inhibitors
- KEGG Orthology (KO) > Brite Hierarchies > Protein families: genetic information processing > Chaperones and folding catalysts
- Peptidases and inhibitors > Metallo peptidases > Family M41: FtsH endopeptidase family
- Chaperones and folding catalysts > Other chaperones and cochaperones > AAA proteases

The ortholog described above: AFG3 family protein
KEGG ortholog K08956
Symbol: AFG3
EC: 3.4.24.-

## Genes in model organisms
- Homo sapiens (human): AFG3L2
- Mus musculus (house mouse): Afg3l1, Afg3l2
- Drosophila melanogaster (fruit fly): Afg3l2
- Caenorhabditis elegans (nematode): spg-7
- Saccharomyces cerevisiae (budding yeast): AFG3, YTA12
- Arabidopsis thaliana (thale cress): ftsh10, ftsh3
- Rattus norvegicus (rat): Afg3l2, Afg3l1
- Danio rerio (zebrafish): afg3l2, afg3l1
- Schizosaccharomyces pombe (fission yeast): yta12
- Oryza sativa japonica (Japanese rice): FTSH3, FTSH8

## Cross-references
- COG: COG0465

## References
- Maltecca F et al. The mitochondrial protease AFG3L2 is essential for axonal development. J Neurosci 28:2827-36 (2008) doi:10.1523/JNEUROSCI.4677-07.2008
- Arlt H et al. The YTA10-12 complex, an AAA protease with chaperone-like activity in the inner membrane of mitochondria. Cell 85:875-85 (1996) PMID:8681382
- Banfi S et al. Identification and characterization of AFG3L2, a novel paraplegin-related gene. Genomics 59:51-8 (1999) doi:10.1006/geno.1999.5818
